Fluocinonide
Homo sapiens, Comparative Toxicogenomics Database, MeSH D005447

Interactions in context:
- Fluocinonide inhibits the reaction [GSTP1 protein results in increased metabolism of 1-chloro-2,4-dinitrobenzene-glutathione conjugate] (PMID 23769903)

Effects on cell and tissue processes:
- Fluocinonide results in decreased apoptotic process, in Epidermis (PMID 11692113)
